Organism: Pyrobaculum neutrophilum (strain DSM 2338 / JCM 9278 / NBRC 100436 / V24Sta) (Thermoproteus neutrophilus)

Sub-pathway: heme O from protoheme
Step 1 of 1: Protoheme IX farnesyltransferase, gene ctaB (Tneu_1811), UniProt B1YB28, EC 2.5.1.141
  heme b + (2E,6E)-farnesyl diphosphate + H2O = Fe(II)-heme o + diphosphate [RHEA:28070]
  Location: Cell membrane; Multi-pass membrane protein
  Function: Converts heme B (protoheme IX) to heme O by substitution of the vinyl group on carbon 2 of heme B porphyrin ring with a hydroxyethyl farnesyl side group.
  Evidence for the pathway: by sequence model

Pathway: heme O biosynthesis (porphyrin-containing compound metabolism) in Pyrobaculum neutrophilum (strain DSM 2338 / JCM 9278 / NBRC 100436 / V24Sta) (Thermoproteus neutrophilus).
